UMP biosynthesis via de novo pathway in Trichormus variabilis (strain ATCC 29413 / PCC 7937) (Anabaena variabilis)

Class: Pyrimidine metabolism

Sub-pathway: (S)-dihydroorotate from bicarbonate
Step 2 of 3: Aspartate carbamoyltransferase catalytic subunit, gene pyrB (Ava_1174), UniProt Q3MDY8, EC 2.1.3.2
  carbamoyl phosphate + L-aspartate = N-carbamoyl-L-aspartate + phosphate + H(+) [RHEA:20013]
  Function: Catalyzes the condensation of carbamoyl phosphate and aspartate to form carbamoyl aspartate and inorganic phosphate, the committed step in the de novo pyrimidine nucleotide biosynthesis pathway.
  Evidence for the pathway: by sequence model

Sub-pathway: orotate from (S)-dihydroorotate (quinone route)
Step 1 of 1: Dihydroorotate dehydrogenase (quinone), gene pyrD (Ava_1222), UniProt Q3MDU0, EC 1.3.5.2
  (S)-dihydroorotate + a quinone = orotate + a quinol [RHEA:30187]
  Cofactors: FMN
  Location: Cell membrane; Peripheral membrane protein
  Function: Catalyzes the conversion of dihydroorotate to orotate with quinone as electron acceptor.
  Evidence for the pathway: by sequence model

Sub-pathway: UMP from orotate
Step 2 of 2: Orotidine 5'-phosphate decarboxylase, gene pyrF (Ava_0924), UniProt Q3MEN8, EC 4.1.1.23
  orotidine 5'-phosphate + H(+) = UMP + CO2 [RHEA:11596]
  Evidence for the pathway: by sequence model
